A drug

## Properties
- Formula: C7H3BrClNO2
- Exact mass: 246.9036
- Mol weight: 248.46

## Efficacy
- Anti-infective (topical)

This drug is Bromchlorenone (USAN/INN).
KEGG drug D03161

## Cross-references
- CAS: 5579-85-1
- PubChem: 17397315
- ChEBI: 229914
- LigandBox: D03161
- NIKKAJI: J7.999E
